# Ltb
Organism: Mus musculus
Protein name: Lymphotoxin-beta

Receptors in cell-cell communication lists:
- Tnfrsf1a (Tumor necrosis factor receptor superfamily member 1A): listed by Baccin 2020, Cain 2020, CellTalkDB, ConnectomeDB2025, Ding 2016, LIANA mouse consensus, NicheNet v1, OmniPath ligrecextra, Skelly 2018, Yuzwa 2016; inferred from the human pair; predicted; Cytokine; membrane ligand; curators' verdict: correct; PMID 10358762, 7995952
- Ltbr (Tumor necrosis factor receptor superfamily member 3): listed by Baccin 2020, Cain 2020, CellTalkDB, ConnectomeDB2025, Ding 2016, NicheNet v1, OmniPath ligrecextra, Skelly 2018, Yuzwa 2016; inferred from the human pair; stimulation; Cytokine; membrane ligand; curators' verdict: correct; PMID 7594541, 9317127, 7995952, 8171323, 12387745, 7916655, 24248355
- Cd40 (Tumor necrosis factor receptor superfamily member 5): listed by Baccin 2020, Cain 2020, CellTalkDB, LIANA mouse consensus, NicheNet v1, OmniPath ligrecextra, Skelly 2018; stimulation; Cytokine; membrane ligand; curators' verdict: incorrect; PMID 17633021, 7916655
- Itgb1 (Integrin beta-1): listed by NicheNet v1; predicted
- Traf2 (TNF receptor-associated factor 2): listed by NicheNet v1; predicted